SUDS3: innate immunity interactions
Curated in InnateDB. Organism: Homo sapiens.

Phosphorylation of SUDS3 by SRPK1 (phosphorylation reaction; SRPK1 as enzyme, SUDS3 as enzyme target). protein kinase assay, PMID 23602568